Pathway figure: Signaling pathways involved in the protective effects of tea bioactive compounds against cardiovascular diseases
Paper: Effects and Mechanisms of Tea and Its Bioactive Compounds for the Prevention and Treatment of Cardiovascular Diseases: An Updated Review. Shi-Yu Cao, et al. Antioxidants (Basel). 2019 Jun;8(6):166. PMC6617169, F2
Text mining of the figure suggests these Homo sapiens genes: PTEN, BAX, CAT, TRPV1, EP300, NCOA6
Text mining of the figure suggests these Mus musculus genes: Pten, Bax, Cat, Trpv1, Mp, Ep300, Ncoa6, 106821731

Caption: Signaling pathways involved in the protective effects of tea bioactive compounds against cardiovascular diseases. Epigallocatechin-3-gallate (EGCG) reduced atherosclerosis by inhibiting the activation of the Notch receptor induced by oxidized-LDL. EGCG and epicatechin could attenuate dyslipidemia through regulating the SREBP1 pathway. EGCG could reduce the reactive oxygen species level in mitochondria and stabilize the mitochondrial membrane potential, thus attenuating cell swelling and apoptosis of endothelial cells. EGCG and epicatechin could reduce the apoptosis of cardiac cells through regulating the PI3K pathway. EGCG could protect endothelial function through alleviating endoplasmic reticulum stress. EGCG and catechin could elevate the endothelial nitric oxide synthase (eNOS), thus protecting endothelial function. EGCG could reduce oxidative stress by regulating the p38 MAPK and ERK1/2 pathways. Abbreviations: ADAM, A-Disintegrin-And-Metalloprotease; NICD, Notch intracellular domain; PI3K, phosphatidylinositol-3-kinase; Akt, α serine/threonine-protein kinase; SREBP, sterol regulatory element binding transcription factor; LXR, liver X receptor; RXR, retinoid X receptor; NCOA6, nuclear receptor coactivator 6; PTEN, phosphatase and tensin homolog; PDK, phosphoinositide dependent kinase; Nrf, nuclear factor E2-related factor; HO-1, heme oxygenase-1; TRPV, transient receptor potential vanilloid type.
